# Medium Chain Acyl-CoA Dehydrogenase Deficiency (MCAD) (SMP0000542, PW000518)

Organism: Homo sapiens
Category: Metabolite Pathway / Disease

## Description
Medium-chain acyl-CoA dehydrogenase deficiency, which is also known as MCADD, is a rare inherited inborn error of metabolism (IEM) medium-chain fatty acid metabolism. The estimated birth prevalence of MCADD is between 1 in 4 900 to 1 in 27 000 in Caucasian populations and is highest in Northern European individuals. Worldwide birth prevalence is 1 in 14 600. MCADD is an autosomal recessive disorder associated with a mutation in the enzyme medium-chain acyl-CoA dehydrogenase (MCAD). MCAD is an enzyme that catalyzes the initial step in each cycle of medium-chain fatty acid beta-oxidation in the mitochondria of cells. MCAD’s action results in the introduction of a trans-double-bond between C2 and C3 of the acyl-CoA thioester substrate. Defects in MCAD leads to the accumulation of medium-chain fatty acids in the blood, lowering the blood's pH and causing acidosis. Likewise, individuals with MCADD have difficulty metabolizing fats. As a result, MCADD is characterized by intolerance to prolonged fasting, recurrent episodes of hypoglycemic coma with medium-chain aciduria, impaired ketogenesis, and low plasma and tissue carnitine levels. Intolerance to fasting and hypoglycemia result from the inability to gain energy and make sugar from fat stores, which is how most excess energy from food is stored. It is rare for the signs and symptoms of MCADD to first appear during adulthood. Typically, they manifest during infancy or early childhood and can include lethargy, hypoglycemia, and vomiting. MCAD-deficient individuals are at risk for breathing difficulties, liver problems, seizures, brain damage, coma, and sudden death. Fasting or illnesses (e.g. viral infections) can trigger related problems. Infants and young children with MCADD need to eat frequently to prevent hypoglycemia or a metabolic crisis. MCADD is occasionally mistaken for Reye syndrome, a severe disorder that may manifest in children during apparent recovery from viral infections such as flu or chickenpox. The majority of Reye syndrome cases are associated with aspirin use during these viral infections.

## Proteins
Trifunctional enzyme subunit alpha, mitochondrial (HADHA, P40939); Enoyl-CoA hydratase, mitochondrial (ECHS1, P30084); Medium-chain specific acyl-CoA dehydrogenase, mitochondrial (ACADM, P11310); Short-chain specific acyl-CoA dehydrogenase, mitochondrial (ACADS, P16219); 3-ketoacyl-CoA thiolase, mitochondrial (ACAA2, P42765); Acetyl-CoA acetyltransferase, mitochondrial (ACAT1, P24752); Carnitine O-palmitoyltransferase 1, liver isoform (CPT1A, P50416); Carnitine O-palmitoyltransferase 2, mitochondrial (CPT2, P23786); Long-chain-fatty-acid--CoA ligase 1 (ACSL1, P33121); Short/branched chain specific acyl-CoA dehydrogenase, mitochondrial (ACADSB, P45954); Trifunctional enzyme subunit beta, mitochondrial (HADHB, P55084); Very long-chain specific acyl-CoA dehydrogenase, mitochondrial (ACADVL, P49748); Glutaryl-CoA dehydrogenase, mitochondrial (GCDH, Q92947); Long-chain specific acyl-CoA dehydrogenase, mitochondrial (ACADL, P28330)

## Metabolites
(2E)-Decenoyl-CoA; (2E)-Hexadecenoyl-CoA; (2E)-Hexenoyl-CoA; (2E)-Octenoyl-CoA; (2E)-Tetradecenoyl-CoA; 3-Hydroxybutyryl-CoA; 3-Hydroxydecanoyl-CoA; 3-Hydroxydodecanoyl-CoA; 3-Hydroxyhexadecanoyl-CoA; 3-Hydroxyhexanoyl-CoA; 3-Hydroxyoctanoyl-CoA; 3-Hydroxytetradecanoyl-CoA; 3-Oxodecanoyl-CoA; 3-Oxododecanoyl-CoA; 3-Oxohexadecanoyl-CoA; 3-Oxohexanoyl-CoA; 3-Oxooctanoyl-CoA; 3-Oxotetradecanoyl-CoA; Acetoacetyl-CoA; Acetyl-CoA; Adenosine monophosphate; Adenosine triphosphate; Butyryl-CoA; Carbon dioxide; Coenzyme A; Crotonoyl-CoA; Decanoyl-CoA; Glutaryl-CoA; Hexanoyl-CoA; Hydrogen Ion; L-Carnitine; L-Palmitoylcarnitine; Lauroyl-CoA; NAD; NADH; Octanoyl-CoA; Palmitic acid; Palmityl-CoA; Pyrophosphate; Reduced electron-transfer flavoprotein; Tetradecanoyl-CoA; Water; electron-transfer flavoprotein

## Reactions and transport
1. Lauroyl-CoA + electron-transfer flavoprotein => Reduced electron-transfer flavoprotein + (2E)-Tetradecenoyl-CoA; catalyst: Long-chain specific acyl-CoA dehydrogenase, mitochondrial (ACADL), Medium-chain specific acyl-CoA dehydrogenase, mitochondrial (ACADM); EC 1.3.8.7; in Mitochondrial Matrix
2. 3-Hydroxydodecanoyl-CoA => Water + (2E)-Tetradecenoyl-CoA; catalyst: Enoyl-CoA hydratase, mitochondrial (ECHS1); EC 4.2.1.17; in Mitochondrial Matrix
3. 3-Hydroxydodecanoyl-CoA + NAD <=> 3-Oxododecanoyl-CoA + NADH + Hydrogen Ion; catalyst: Trifunctional enzyme, mitochondrial (HADHA, HADHB); in Mitochondrial Matrix
4. Acetyl-CoA + Decanoyl-CoA => Coenzyme A + 3-Oxododecanoyl-CoA; catalyst: Acetyl-CoA acyltransferase (ACAA2); EC 2.3.1.16; in Mitochondrial Matrix
5. NAD + 3-Hydroxydecanoyl-CoA <=> 3-Oxodecanoyl-CoA + NADH + Hydrogen Ion; catalyst: Trifunctional enzyme, mitochondrial (HADHA, HADHB); in Mitochondrial Matrix
6. 3-Hydroxydecanoyl-CoA <=> (2E)-Decenoyl-CoA + Water; catalyst: Enoyl-CoA hydratase, mitochondrial (ECHS1); EC 4.2.1.17; in Mitochondrial Matrix
7. Acetyl-CoA + Octanoyl-CoA <=> Coenzyme A + 3-Oxodecanoyl-CoA; catalyst: Acetyl-CoA acyltransferase (ACAA2); EC 2.3.1.16; in Mitochondrial Matrix
8. 3-Hydroxyoctanoyl-CoA + NAD <=> NADH + 3-Oxooctanoyl-CoA + Hydrogen Ion; catalyst: Trifunctional enzyme, mitochondrial (HADHA, HADHB); in Mitochondrial Matrix
9. 3-Hydroxyoctanoyl-CoA <=> Water + (2E)-Octenoyl-CoA; catalyst: Enoyl-CoA hydratase, mitochondrial (ECHS1); EC 4.2.1.17; in Mitochondrial Matrix
10. Acetyl-CoA + Hexanoyl-CoA <=> Coenzyme A + 3-Oxooctanoyl-CoA; catalyst: Acetyl-CoA acyltransferase (ACAA2); EC 2.3.1.16; in Mitochondrial Matrix
11. 3-Hydroxyhexadecanoyl-CoA <=> (2E)-Hexadecenoyl-CoA + Water; catalyst: Enoyl-CoA hydratase, mitochondrial (ECHS1); EC 4.2.1.17; in Mitochondrial Matrix
12. Acetyl-CoA + Tetradecanoyl-CoA <=> Coenzyme A + 3-Oxohexadecanoyl-CoA; catalyst: Acetyl-CoA acyltransferase (ACAA2); EC 2.3.1.16; in Mitochondrial Matrix
13. 3-Hydroxyhexadecanoyl-CoA + NAD <=> 3-Oxohexadecanoyl-CoA + NADH + Hydrogen Ion; catalyst: Trifunctional enzyme, mitochondrial (HADHA, HADHB); in Mitochondrial Matrix
14. 3-Hydroxytetradecanoyl-CoA <=> Water + (2E)-Tetradecenoyl-CoA; catalyst: Enoyl-CoA hydratase, mitochondrial (ECHS1); EC 4.2.1.17; in Mitochondrial Matrix
15. Lauroyl-CoA + Acetyl-CoA => 3-Oxotetradecanoyl-CoA + Coenzyme A; catalyst: Acetyl-CoA acyltransferase (ACAA2); EC 2.3.1.16; in Mitochondrial Matrix
16. 3-Hydroxytetradecanoyl-CoA + NAD <=> 3-Oxotetradecanoyl-CoA + NADH + Hydrogen Ion; catalyst: Trifunctional enzyme, mitochondrial (HADHA, HADHB); in Mitochondrial Matrix
17. Glutaryl-CoA => Crotonoyl-CoA + Carbon dioxide; catalyst: Glutaryl-CoA dehydrogenase, mitochondrial (GCDH); EC 1.3.8.6; in Mitochondrial Matrix
18. Octanoyl-CoA + electron-transfer flavoprotein => Reduced electron-transfer flavoprotein + (2E)-Octenoyl-CoA; catalyst: Long-chain specific acyl-CoA dehydrogenase, mitochondrial (ACADL); EC 1.3.8.8; in Mitochondrial Matrix
19. Hexanoyl-CoA + electron-transfer flavoprotein => Reduced electron-transfer flavoprotein + (2E)-Hexenoyl-CoA; catalyst: Short/branched chain specific acyl-CoA dehydrogenase, mitochondrial (ACADSB), Short-chain specific acyl-CoA dehydrogenase, mitochondrial (ACADS), Long-chain specific acyl-CoA dehydrogenase, mitochondrial (ACADL), Medium-chain specific acyl-CoA dehydrogenase, mitochondrial (ACADM); EC 1.3.8.8; in Mitochondrial Matrix
20. electron-transfer flavoprotein + Decanoyl-CoA => (2E)-Decenoyl-CoA + Reduced electron-transfer flavoprotein; in Mitochondrial Matrix
21. Tetradecanoyl-CoA + electron-transfer flavoprotein => Reduced electron-transfer flavoprotein + (2E)-Tetradecenoyl-CoA; catalyst: Long-chain specific acyl-CoA dehydrogenase, mitochondrial (ACADL); EC 1.3.8.8; in Mitochondrial Matrix
22. Coenzyme A + Palmitic acid + Adenosine triphosphate => Adenosine monophosphate + Palmityl-CoA + Pyrophosphate; catalyst: Long-chain-fatty-acid--CoA ligase 1 (ACSL1); EC 6.2.1.3; in Mitochondrial Outer Membrane
23. electron-transfer flavoprotein [Mitochondrial Inner Membrane] + Palmityl-CoA [Mitochondrial Inner Membrane] => (2E)-Hexadecenoyl-CoA [Mitochondrial Matrix] + Reduced electron-transfer flavoprotein [Mitochondrial Matrix]; catalyst: Medium-chain specific acyl-CoA dehydrogenase, mitochondrial (ACADM) in Mitochondrial Matrix, Very long-chain specific acyl-CoA dehydrogenase, mitochondrial (ACADVL) in Mitochondrial Inner Membrane; EC 1.3.8.9
24. L-Carnitine + Palmityl-CoA <=> L-Palmitoylcarnitine + Coenzyme A; catalyst: Carnitine O-palmitoyltransferase 2, mitochondrial (CPT2), Carnitine O-palmitoyltransferase 1 (CPT1A) in Mitochondrial Outer Membrane; EC 2.3.1.21; in Mitochondrial Inner Membrane
25. Transport: L-Palmitoylcarnitine [Cytoplasm] => L-Palmitoylcarnitine [Mitochondrial Matrix]
26. 3-Hydroxybutyryl-CoA + NAD <=> Acetoacetyl-CoA + NADH + Hydrogen Ion; catalyst: Trifunctional enzyme, mitochondrial (HADHA, HADHB); in Mitochondrial Matrix
27. 3-Hydroxyhexanoyl-CoA <=> Water + (2E)-Hexenoyl-CoA; catalyst: Enoyl-CoA hydratase, mitochondrial (ECHS1); EC 4.2.1.17; in Mitochondrial Matrix
28. Acetyl-CoA + Butyryl-CoA => 3-Oxohexanoyl-CoA + Coenzyme A; catalyst: Acetyl-CoA acyltransferase (ACAA2); EC 2.3.1.16; in Mitochondrial Matrix
29. 3-Hydroxyhexanoyl-CoA + NAD <=> 3-Oxohexanoyl-CoA + NADH + Hydrogen Ion; catalyst: Trifunctional enzyme, mitochondrial (HADHA, HADHB); in Mitochondrial Matrix
30. electron-transfer flavoprotein + Butyryl-CoA <=> Crotonoyl-CoA + Reduced electron-transfer flavoprotein; catalyst: Medium-chain specific acyl-CoA dehydrogenase, mitochondrial (ACADM), Long-chain specific acyl-CoA dehydrogenase, mitochondrial (ACADL), Short/branched chain specific acyl-CoA dehydrogenase, mitochondrial (ACADSB); EC 1.3.8.8; in Mitochondrial Matrix
31. 3-Hydroxybutyryl-CoA <=> Crotonoyl-CoA + Water; catalyst: Enoyl-CoA hydratase, mitochondrial (ECHS1); EC 4.2.1.17; in Mitochondrial Matrix
32. 2 Acetyl-CoA <=> Acetoacetyl-CoA + Coenzyme A; catalyst: Acetyl-CoA acetyltransferase, mitochondrial (ACAT1); EC 2.3.1.9; in Mitochondrial Matrix

## Linked pathways
Glycerolipid Metabolism (SMP0000039) via Palmitic acid; Fatty Acid Elongation in Mitochondria (SMP0000054) via Palmitic acid; Phospholipid Biosynthesis (SMP0000025) via Palmitic acid

## References
PMID 2183236, PMID 19047759, PMID 9600456, PMID 1988962, PMID 1961767, PMID 9073515, PMID 25125611, PMID 26000322, PMID 8135828, PMID 7918661